Pathway figure: Metabolism and Endocrine Disorders: What Wnt Wrong?
Paper: Metabolism and Endocrine Disorders: What Wnt Wrong?. Carolina N. Franco, et al. Front Endocrinol (Lausanne). 2022;13:887037. PMC9120667, F3

Caption: Wnt signaling has emerged to be a major player in the regulation of cellular metabolism. Influx of glucose, glutamine, and Methionine metabolites have been linked to canonical Wnt signaling. Glucose is used by cells for energy metabolism in glycolysis and the Tricarboxylic Acid cycle (TCA), yielding pyruvate, ATP, and NADH. Glutamine is avidly consumed in cancer and leads to the reduction of downstream metabolites such as α-ketoglutarate (α-KG). Methionine is an essential amino acid that feeds the Methionine cycle to produce S-Adenosylmethionine (SAM), the universal methyl-donor of the cell. Upon substrate methylation, SAM is converted to S-Adenosylhomocysteine (SAH), which subsequently generates homocysteine (Hcy). The Methionine cycle is linked to the folate cycle in a larger metabolic pathway known as One Carbon Metabolism. Targeting the PRMT1 cofactor, SAM, through metabolic interference could tune Wnt signaling responses.
